lect2.1 (ZFIN:ZDB-GENE-070127-4)
GO-CAM causal activity model. Organism: Danio rerio.

Annotated activities:
- lect2.1 acts causally upstream of or within cilium organization [mutant phenotype: PMID 25139857]
- lect2.1 acts causally upstream of or within cilium assembly [mutant phenotype: PMID 25139857]
- lect2.1 acts causally upstream of or within response to bacterium [direct assay: PMID 16630661]
Other statements:
- lect2.1 (located in cytoplasm) [direct assay: PMID 25139857]